a palmitoyl-[acp domain within a fatty acid synthase] (cpd48865) in ModelSEED biochemistry

formula C30H56N3O9PR2S, charge 0; SMILES *[NH2+][C@@H](COP(=O)([O-])OCC(C)(C)[C@@H](O)C(=O)NCCC(=O)NCCSC(=O)CCCCCCCCCCCCCCC)C(*)=O

MetaCyc Palmitoyl-TYPE-I-FAS-ACPs

Consumed in:
- CoA + a palmitoyl-[acp domain within a fatty acid synthase] <=> Palmitoyl-CoA + a holo-[acyl carrier protein] domain within a fatty acid synthase (rxn57505)
- H+ + Malonyl-CoA + a palmitoyl-[acp domain within a fatty acid synthase] <=> CoA + CO2 + a 3-oxooctadecanoyl-[acp domain within a fatty acid synthase] (rxn57792)
- NADP + a palmitoyl-[acp domain within a fatty acid synthase] <=> NADPH + H+ + a (2E)-hexadec-2-enoyl-[acp domain within a fatty acid synthase] (rxn57841)
- H2O + a palmitoyl-[acp domain within a fatty acid synthase] <=> H+ + Palmitate + a holo-[acyl carrier protein] domain within a fatty acid synthase (rxn58118)